Transport, plasma membrane in Komagataella pastoris
Subsystem of Irani2015 - Genome-scale metabolic model of P.pastoris N-glycosylation (BioModels BIOMD0000001096), a genome-scale metabolic model of Komagataella pastoris. It holds 52 reactions and 30 genes.

- L-Methionine_C5H11NO2S [extracellular] <=> L-Methionine_C5H11NO2S [cytosol]. L-Methionine permease, encoded by (PAS_chr1-1_0221) or (PAS_chr2-1_0351) or (PAS_chr3_0018) or (PAS_chr4_0111) or (PAS_chr1-1_0030) or (PAS_chr1-1_0203) or (PAS_chr1-4_0479).
- Cellobiose_C12H22O11 [extracellular] => Cellobiose_C12H22O11 [cytosol]. Cellobiose permease, no gene assigned.
- (S)(+)-Allantoin_C4H6N4O3 [extracellular] => (S)(+)-Allantoin_C4H6N4O3 [cytosol]. Allantoin permease, encoded by (PAS_chr1-1_0287) or (PAS_chr1-1_0354) or (PAS_chr3_0022).
- Urea_CH4N2O [cytosol] <=> Urea_CH4N2O [extracellular]. Urea permease, encoded by (PAS_chr2-1_0055) or (PAS_chr3_0024) or (PAS_chr3_0282) or (PAS_chr4_0439).
- H2O_H2O [cytosol] <=> H2O_H2O [extracellular]. H2O permease, no gene assigned.
- Nitrate_HNO3 [extracellular] => Nitrate_HNO3 [cytosol]. nitrate permease, no gene assigned.
- NH3_H3N [extracellular] <=> NH3_H3N [cytosol]. NH3 permease, no gene assigned.
- Oxygen_O2 [extracellular] => Oxygen_O2 [cytosol]. O2 permease, no gene assigned.
- Sulfate_H2O4S [extracellular] => Sulfate_H2O4S [cytosol]. Sulfate permease, encoded by (PAS_chr1-1_0266) or (PAS_chr3_0489).
- Thiamin_C12H17N4OS [extracellular] => Thiamin_C12H17N4OS [cytosol]. Thiamin permease, no gene assigned.
- Biotin_C10H16N2O3S [extracellular] => Biotin_C10H16N2O3S [cytosol]. Biotin permease, no gene assigned.
- Sulfur_S [extracellular] => Sulfur_S [cytosol]. Sulfur permease, no gene assigned.
- (9Z)-Octadecenoic acid_C18H34O2 [extracellular] => (9Z)-Octadecenoic acid_C18H34O2 [cytosol]. Oleic acid permease, no gene assigned.
- alpha,alpha-Trehalose_C12H22O11 [extracellular] => alpha,alpha-Trehalose_C12H22O11 [cytosol]. Threalose permease, no gene assigned.
- Glycerol_C3H8O3 [extracellular] => Glycerol_C3H8O3 [cytosol]. Glycerol permease, encoded by (PAS_chr3_1099) or (PAS_chr4_0269).
- D-Sorbitol_C6H14O6 [extracellular] => D-Sorbitol_C6H14O6 [cytosol]. sorbitol permease, no gene assigned.
- Mannitol_C6H14O6 [extracellular] => Mannitol_C6H14O6 [cytosol]. mannitol permease, no gene assigned.
- Fe2+_Fe [extracellular] => Fe2+_Fe [cytosol]. Fe2+ permease, encoded by (PAS_chr4_0008) or (PAS_chr2-2_0009).
- Chitin_(C8H13NO5)n [extracellular] => Chitin_(C8H13NO5)n [cytosol]. chitin permease, no gene assigned.
- CO2_CO2 [cytosol] <=> CO2_CO2 [extracellular]. CO2 permease, no gene assigned.
- Thiamine_C12H17N4OS [extracellular] => Thiamine_C12H17N4OS [cytosol]. Thianmine permease, no gene assigned.
- Chitosan_C12H24N2O9(C6H11NO4)n [extracellular] => Chitosan_C12H24N2O9(C6H11NO4)n [cytosol]. Chitosan permease, no gene assigned.
- Acetate_C2H4O2 [extracellular] <=> Acetate_C2H4O2 [cytosol]. Acetate permease, encoded by PAS_chr1-1_0418.
- L-Alanine_C3H7NO2 [extracellular] <=> L-Alanine_C3H7NO2 [cytosol]. L-Alanine permease, encoded by (PAS_chr2-1_0874) or (PAS_chr2-1_0649) or (PAS_chr1-1_0030) or (PAS_chr1-1_0203) or (PAS_chr1-4_0479).
- L-Proline_C5H9NO2 [extracellular] <=> L-Proline_C5H9NO2 [cytosol]. L-Proline permease, encoded by (PAS_chr2-1_0659) or (PAS_chr2-1_0129) or (PAS_chr1-1_0030) or (PAS_chr1-1_0203) or (PAS_chr1-4_0479).
- L-Arginine_C6H14N4O2 [extracellular] <=> L-Arginine_C6H14N4O2 [cytosol]. L-Arginine permease, encoded by (PAS_chr1-4_0601) or (PAS_chr1-1_0030) or (PAS_chr1-1_0203) or (PAS_chr1-4_0479).
- L-Lysine_C6H14N2O2 [extracellular] <=> L-Lysine_C6H14N2O2 [cytosol]. L-Lysine permease, encoded by (PAS_chr1-1_0341) or (PAS_chr1-1_0030) or (PAS_chr1-1_0203) or (PAS_chr1-4_0479).
- L-Asparagine_C4H8N2O3 [extracellular] <=> L-Asparagine_C4H8N2O3 [cytosol]. L-Asparagine permease, encoded by (PAS_chr1-1_0030) or (PAS_chr1-1_0203) or (PAS_chr1-4_0479).
- L-Aspartate_C4H7NO4 [extracellular] <=> L-Aspartate_C4H7NO4 [cytosol]. L-Aspartate permease, encoded by (PAS_chr2-1_0874) or (PAS_chr2-1_0649) or (PAS_chr1-1_0030) or (PAS_chr1-1_0203) or (PAS_chr1-4_0479).
- L-Cysteine_C3H7NO2S [extracellular] <=> L-Cysteine_C3H7NO2S [cytosol]. L-Cysteine permease, encoded by (PAS_chr1-1_0030) or (PAS_chr1-1_0203) or (PAS_chr1-4_0479).
- Ethanol_C2H6O [extracellular] <=> Ethanol_C2H6O [cytosol]. Ethanol permease, no gene assigned.
- L-Glutamine_C5H10N2O3 [extracellular] <=> L-Glutamine_C5H10N2O3 [cytosol]. L-Glutamine permease, encoded by (PAS_chr1-1_0030) or (PAS_chr1-1_0203) or (PAS_chr1-4_0479).
- L-Glutamate_C5H9NO4 [extracellular] <=> L-Glutamate_C5H9NO4 [cytosol]. L-Glutamate permease, encoded by (PAS_chr1-1_0030) or (PAS_chr1-1_0203) or (PAS_chr1-4_0479).
- Glycine_C2H5NO2 [extracellular] <=> Glycine_C2H5NO2 [cytosol]. Glycine permease, encoded by (PAS_chr1-1_0030) or (PAS_chr1-1_0203) or (PAS_chr1-4_0479).
- L-Histidine_C6H9N3O2 [extracellular] <=> L-Histidine_C6H9N3O2 [cytosol]. L-Histidine permease, encoded by (PAS_chr1-1_0030) or (PAS_chr1-1_0203) or (PAS_chr1-4_0479).
- L-Isoleucine_C6H13NO2 [extracellular] <=> L-Isoleucine_C6H13NO2 [cytosol]. L-Isoleucine permease, encoded by (PAS_chr1-1_0030) or (PAS_chr1-1_0203) or (PAS_chr1-4_0479).
- L-Leucine_C6H13NO2 [extracellular] <=> L-Leucine_C6H13NO2 [cytosol]. L-Leucine permease, encoded by (PAS_chr1-1_0030) or (PAS_chr1-1_0203) or (PAS_chr1-4_0479).
- L-Ornithine_C5H12N2O2 [extracellular] <=> L-Ornithine_C5H12N2O2 [cytosol]. L-Ornithine permease, encoded by (PAS_chr1-1_0030) or (PAS_chr1-1_0203) or (PAS_chr1-4_0479).
- L-Phenylalanine_C9H11NO2 [extracellular] <=> L-Phenylalanine_C9H11NO2 [cytosol]. L-Phenylalanine permease, encoded by (PAS_chr1-1_0030) or (PAS_chr1-1_0203) or (PAS_chr1-4_0479).
- L-Serine_C3H7NO3 [extracellular] <=> L-Serine_C3H7NO3 [cytosol]. L-Serine permease, encoded by (PAS_chr1-1_0030) or (PAS_chr1-1_0203) or (PAS_chr1-4_0479).
- L-Threonine_C4H9NO3 [extracellular] <=> L-Threonine_C4H9NO3 [cytosol]. L-Threonine permease, encoded by (PAS_chr1-1_0030) or (PAS_chr1-1_0203) or (PAS_chr1-4_0479).
- Methanol_CH4O [extracellular] => Methanol_CH4O [cytosol]. Methanol permease, no gene assigned.
- L-Tryptophan_C11H12N2O2 [extracellular] <=> L-Tryptophan_C11H12N2O2 [cytosol]. L-Tryptophan permease, encoded by (PAS_chr1-1_0030) or (PAS_chr1-1_0203) or (PAS_chr1-4_0479).
- L-Tyrosine_C9H11NO3 [extracellular] <=> L-Tyrosine_C9H11NO3 [cytosol]. L-Tyrosine permease, encoded by (PAS_chr1-1_0030) or (PAS_chr1-1_0203) or (PAS_chr1-4_0479).
- L-Valine_C5H11NO2 [extracellular] <=> L-Valine_C5H11NO2 [cytosol]. L-Valine permease, encoded by (PAS_chr1-1_0030) or (PAS_chr1-1_0203) or (PAS_chr1-4_0479).
- Acyl-carrier protein_HSR [extracellular] => Acyl-carrier protein_HSR [cytosol]. acp permease, no gene assigned.
- Formate [extracellular] => Formate_CH2O2 [cytosol]. Formate permease, no gene assigned.
- D-Arabitol [cytosol] => D-Arabitol [extracellular]. Extracellular transport of Arabitol, no gene assigned.
- (S)-Lactate_C3H6O3 [extracellular] <=> (S)-Lactate_C3H6O3 [cytosol]. (S)-Lactate permease, encoded by PAS_chr3_0440.
- (R)-Lactate_C3H6O3 [extracellular] <=> (R)-Lactate_C3H6O3 [cytosol]. (R)-Lactate permease, encoded by PAS_chr3_0440.
- Pyruvate_C3H4O3 [extracellular] <=> Pyruvate_C3H4O3 [cytosol]. Pyruvate permease, encoded by PAS_chr3_0440.
- Orthophosphate_H3O4P [extracellular] => Orthophosphate_H3O4P [cytosol]. Orthophosphate permease, encoded by (PAS_chr4_0337) or (PAS_chr2-1_0235).

Genes: PAS_chr1-1_0221, PAS_chr2-1_0351, PAS_chr3_0018, PAS_chr4_0111, PAS_chr1-1_0030, PAS_chr1-1_0203, PAS_chr1-4_0479, PAS_chr1-1_0287, PAS_chr1-1_0354, PAS_chr3_0022, PAS_chr2-1_0055, PAS_chr3_0024, PAS_chr3_0282, PAS_chr4_0439, PAS_chr1-1_0266, PAS_chr3_0489, PAS_chr3_1099, PAS_chr4_0269, PAS_chr4_0008, PAS_chr2-2_0009, PAS_chr1-1_0418, PAS_chr2-1_0874, PAS_chr2-1_0649, PAS_chr2-1_0659, PAS_chr2-1_0129, PAS_chr1-4_0601, PAS_chr1-1_0341, PAS_chr3_0440, PAS_chr4_0337, PAS_chr2-1_0235